Model Status (CellML model, repository leowillyantosantoso/semantic_annotation)

Publication: PMID 12991237

This version has had a stimulus protocol component added to allow the model to simulate multiple action potentials, has been unit checked and curated and is known to run in COR and PCEnv.
In a series of papers published in 1952, A.L. Hodgkin and A.F. Huxley presented the results of a series of experiments in which they investigated the flow of electric current through the surface membrane of the giant nerve fibre of a squid. In the summary paper of the Hodgkin and Huxley model, the authors developed a mathematical description of the behaviour of the membrane based upon these experiments, which accounts for the conduction and excitation of the fibre. The form of this description has been used as the basis for almost all other ionic current models of excitable tissues, including Purkinje fibres and cardiac atrial and ventricular muscle.
The summary paper is cited below:
A Quantitative Description of Membrane Current and its Application to Conduction and Excitation in Nerve, A. L. Hodgkin and A. F. Huxley, 1952, The Journal of Physiology , 117, 500-544. PubMed ID: 12991237

Component membrane
  values: V = -75 millivolt, E_R = -75 millivolt, Cm = 1 microF per cm2
  i_Stim = {20 if time >= 10 and time <= 10.5; otherwise 0}
  d(V)/dtime = (-(-i_Stim + i_Na + i_K + i_L)) / Cm
Component sodium_channel_h_gate
  values: h = 0.6
  alpha_h = 0.07 * exp((-(V + 75)) / 20)
  beta_h = 1 / (exp((-(V + 45)) / 10) + 1)
  d(h)/dtime = alpha_h * (1 - h) - beta_h * h
Component potassium_channel_n_gate
  values: n = 0.325
  alpha_n = (-0.01) * (V + 65) / (exp((-(V + 65)) / 10) - 1)
  beta_n = 0.125 * exp((V + 75) / 80)
  d(n)/dtime = alpha_n * (1 - n) - beta_n * n
Component leakage_current
  values: g_L = 0.3 milliS per cm2
  E_L = E_R + 10.613
  i_L = g_L * (V - E_L)
Component sodium_channel_m_gate
  values: m = 0.05
  alpha_m = (-0.1) * (V + 50) / (exp((-(V + 50)) / 10) - 1)
  beta_m = 4 * exp((-(V + 75)) / 18)
  d(m)/dtime = alpha_m * (1 - m) - beta_m * m
Component sodium_channel
  values: g_Na = 120 milliS per cm2
  E_Na = E_R + 115
  i_Na = g_Na * m^3 * h * (V - E_Na)
Component potassium_channel
  values: g_K = 36 milliS per cm2
  E_K = E_R - 12
  i_K = g_K * n^4 * (V - E_K)